A biosynthetic gene cluster
Organism: Streptomyces murayamaensis (NCBI taxon 224537)
Biosynthetic class: PKS
Locus: AH012623.2
Annotation: completeness unknown, quality questionable.

Genes, in cluster order
AAO65322.1 (826 aa, + strand): putative vitamin B12-dependent ribonucleotide reductase
AAO65323.1 (189 aa, - strand): unknown
AAO65324.1 (275 aa, + strand): putative arylamine N-acetyltransferase
AAO65325.1 (201 aa, + strand): unknown. predicted role: biosynthetic, additional
AAO65326.1 (219 aa, + strand): unknown. predicted role: biosynthetic, additional
AAO65327.1 (303 aa, + strand): putative hydrolase
AAO65328.1 (519 aa, - strand): putative transmembrane efflux protein. predicted role: transport
AAO65329.1 (211 aa, + strand): putative transcriptional regulator. predicted role: regulatory
AAO65330.1 (236 aa, + strand): putative ribonuclease HII
AAO65331.1 (202 aa, + strand): unknown
AAO65332.1 (212 aa, - strand): unknown
AAO65333.1 (719 aa, + strand): putative ATP-dependent DNA helicase. predicted role: other
AAO65334.1 (337 aa, + strand): unknown. predicted role: biosynthetic, additional
AAO65335.1 (132 aa, + strand): unknown
AAO65336.1 (226 aa, + strand): putative bifunctional enzyme deaminase/reductase. predicted role: biosynthetic, additional
AAO65337.1 (104 aa, + strand): unknown
AAO65338.1 (810 aa, + strand): unknown
AAO65339.1 (98 aa, + strand): unknown
kinR (AAO65340.1; 197 aa, - strand): putative TetR/AcrR-family transcriptional regulator. predicted role: regulatory
kinU1 (AAO65341.1; 139 aa, + strand): KinU1
kinX (AAO65342.1; 194 aa, - strand): JadX-like protein
kinO1 (AAO65343.1; 489 aa, + strand): oxygenase-like protein. predicted role: biosynthetic, additional
kinG (AAO65344.1; 229 aa, + strand): anthrone oxidase-like protein
kinI (AAO65345.1; 109 aa, + strand): JadI cyclase-like protein. predicted role: biosynthetic, additional
kinA (AAO65346.1; 424 aa, + strand): putative ketoacyl synthase. predicted role: biosynthetic; domain order PKS_KS(Iterative-KS)
kinB (AAO65347.1; 403 aa, + strand): putative chain length determinant. predicted role: biosynthetic; domain order PKS_KS(Iterative-KS)
kinC (AAO65348.1; 110 aa, + strand): putative acyl carrier protein. predicted role: biosynthetic, additional; domain order ACP
kinE (AAO65349.1; 261 aa, + strand): putative ketoreductase. predicted role: biosynthetic, additional; domain order PKS_KR
kinD (AAO65350.1; 311 aa, + strand): cyclase/dehydratase-like protein. predicted role: biosynthetic, additional; domain order Polyketide_cyc2 - Polyketide_cyc2
kinOR (AAO65351.1; 490 aa, + strand): oxygenase reductase-like protein. predicted role: biosynthetic, additional
kinO2 (AAO65352.1; 495 aa, + strand): oxygenase-like protein. predicted role: biosynthetic, additional
kinU (AAO65353.1; 249 aa, + strand): LanU-like protein. predicted role: biosynthetic, additional; domains Abhydrolase_6, PF00561
kinJ (AAO65354.1; 426 aa, + strand): putative integral membrane efflux protein. predicted role: transport
kinM (AAO65355.1; 229 aa, + strand): JadM phosphopantetheinyl transferase-like protein. predicted role: biosynthetic, additional; domain order ACPS
kinN (AAO65356.1; 526 aa, + strand): JadN decarboxylase-like protein. predicted role: biosynthetic, additional
kinX2 (AAO65357.1; 101 aa, + strand): SimX2-like protein

References: PMID 9531987

This cluster makes kinamycin (MIBiG BGC0000236).

Compounds
kinamycin: C24H20N2O10, 496.1118 Da; SMILES CC(=O)O[C@@H]1[C@H](C2=C([C@H]([C@@]1(C)OC(=O)C)OC(=O)C)C(=C3C2=C(C4=CC=CC(=O)C4=C3O)[O-])[N+]#N)O; bioactivity: antibacterial; database ids pubchem:161863